Microbial lectome versus host glycolipidome: How pathogens exploit glycosphingolipids to invade, dupe or kill
Microbial lectome versus host glycolipidome: How pathogens exploit glycosphingolipids to invade, dupe or kill. Anna Bereznicka, et al. Front Microbiol. 2022;13:958653. PMC9437549, F2

Schematic representation of major glycosphingolipid biosynthesis pathways, highlighting GSLs participating in pathogen binding. Biosynthesis of GSLs proceeds in the endomembrane system, beginning in the endoplasmic reticulum by ceramide synthesis from sphingoid base and acyl-CoA, and continues in the Golgi apparatus. Ceramide may be galactosylated in the ER (producing GalCer) or transported to the cis-Golgi to produce GlcCer and LacCer. LacCer is used for the production of more complex GSLs by specific Golgi-resident glycosyltransferases, creating several GSL series pathways. LacCer is utilized by (1) β1,4-N-acetylgalactosylaminyltransferase (B4GALNT1) initiating the asialo series; (2) β1,3-N-acetylglucosaminyltransferase (B3GNT5), producing Lc3, which is converted to Lc4, the precursor for the lacto and neolacto series GSLs; (3) α1,4-galactosyltransferase (A4GALT), producing Gb3, thus initiating the globo series pathway; (4) α2,3-sialyltransferase (ST3GAL5), producing GM3, which belongs to the ganglio series. The ABO histo-blood group antigens are subsequently formed from the H antigen (it is also the precursor of the Leb antigen, belonging to the Lewis blood group system) by specific GTs; α1,3-N-acetylgalactosyltransferase (A transferase) synthesizes the A antigen, while α1,3-galactosyltransferase (B transferase) synthesizes the B antigen. The Lea and Lex blood group antigens are created by fucosyltransferase 3. More complex glycan structures of ganglio-series GSLs are formed by a sequential action of different GTs, such as N-acetylgalactosaminyltransferases, galactosyltransferases and sialyltransferases, producing the GM2, GM1a and GD1a gangliosides. GM3 may be further processed by α2,8-sialyltransferase 1, forming GD3. GSLs in green play roles in interactions with pathogens. Glycosyltransferases involved in GSL synthesis are shown in red [Figure was created with BioRender.com].

Candidate Homo sapiens genes, from OCR of the figure and alias matching: A4GALT, B4GALT5, ST3GAL5, B4GALNT1, B3GNT5, ST8SIA1, ST8SIA5, B3GALT5, FUT2, FUT3, B3GALT4, ST3GAL1
